Organism: Arabidopsis thaliana
Source: AraCyc 15.0

Reaction steps:
1. S-adenosyl-L-methionine + uroporphyrinogen-III => H+ + S-adenosyl-L-homocysteine + precorrin-1 (EC 2.1.1.107)
   enzyme: uroporphyrin-III C-methyltransferase, encoded by AT5G40850.1; evidence: computational, experimental, PMID 9006913
2. S-adenosyl-L-methionine + precorrin-1 => S-adenosyl-L-homocysteine + precorrin-2 (EC 2.1.1.107)
   enzyme: uroporphyrin-III C-methyltransferase, encoded by AT5G40850.1; evidence: computational, experimental, PMID 9006913
3. precorrin-2 + NAD+ => 2 H+ + sirohydrochlorin + NADH (EC 1.3.1.76)
   no enzyme is linked to this step in the database
4. sirohydrochlorin + Fe2+ => 2 H+ + siroheme (EC 4.99.1.4)
   enzyme: sirohydrochlorin ferrochelatase, encoded by AtSirB (AT1G50170.1); located in chloroplast; evidence: experimental, PMID 15545265

Genes (2): UPM1, SIRB

Pathway name: siroheme biosynthesis

Identifier: PWY-5194
Pathway class: Porphyrin Compound Biosynthesis
Part of: superpathway of proto- and siroheme biosynthesis
Linked pathways: uroporphyrinogen-III -> heme biosynthesis I (aerobic) -> tetrapyrrole biosynthesis I (from glutamate)
Evidence: experimental
References: PMID 4583265, 9006913, 14633982, 17416636, 8953249, 10948265, 15545265

Summary:
General background: Siroheme is an iron-containing isobacteriochlorin, a modified tetrapyrrole similar in structure to both heme and chlorophyll that was discovered in 1973 [PMID 4583265]. Siroheme is covalently coupled to an iron-sulfur cluster ([FeS]) to form an electronically integrated metallo-cofactor for delivering electrons to substrate. 

Siroheme biosynthesis starts by the same route as other tetrapyrroles (see tetrapyrrole biosynthesis I (from glutamate)) and branches out on the intermediate uroporphyrinogen-III. Methylation of uroporphyrinogen-III directs it toward siroheme biosynthesis (this pathway), a heme-like prosthetic group that is found in only two but indispensable plant enzymes, sulfite and nitrite reductases [PMID 9006913]. On the other side decarboxylation of uroporphyrinogen-III results in 3,8-divinyl-chlorophyllide a biosynthesis I (aerobic, light-dependent) [PMID 14633982] and/or heme biosynthesis I (aerobic) [PMID 17416636]. 

About the pathway: For siroheme synthesis, methylation occurs at positions 2 and 7, forming dihydrosirohydrochlorin (also known as precorrin-2) [PMID 8953249] [PMID 9006913]. The enzyme that catalyzes this reaction(s), uroporphyrin III methyltransferase, requires S-adenosyl-L-methionine as a methyl donor, and has been located in the chloroplast which coincides with the localization of other tetrapyrrole biosynthetic enzymes as well as sulfite and nitrite reductase, for which siroheme constitutes a prosthetic group. For instance, through nitrate metabolism many diverse responses at the mRNA level in Arabidopsis thaliana have been demonstrated to occur that involve various enzymes of essential metabolic and signaling pathways [PMID 10948265]. In contrast to the trifunctional counterpart enzyme in bacteria the corresponding steps in plants are catalyzed by single enzymes [PMID 9006913]. 

The second step of the three step pathway to siroheme, the oxidation of precorrin-2 to sirohydrochlorin is catalyzed by precorrin-2 dehydrogenase, an enzyme that has not yet been characterized in plants. The final step, the chalation of ferrous iron to sirohydrochlorin forming siroheme is catalyzed by sirohydrochlorin ferrochelatase possessing an integral Fe-S center which has been discussed as indication to the close association with the metabolism of sulfur and iron [PMID 15545265].
